Pathway figure: A model illustrating metformin delays aging through the Nrf2‐GPx7 pathway
Paper: Metformin alleviates human cellular aging by upregulating the endoplasmic reticulum glutathione peroxidase 7. Jingqi Fang, et al. Aging Cell. 2018 Aug;17(4):e12765. PMC6052468, F7
Possible Homo sapiens genes, matched automatically to the figure's text: GPX3, GPX7, GPX8, GPX2, GPX6, GPX1, GPX4, GPX5

Caption: A model illustrating metformin delays aging through the Nrf2‐GPx7 pathway. Nuclear factor erythroid 2‐related factor 2 (Nrf2) is a master transcription factor for modulating cellular antioxidant responses. Through binding onto the antioxidant response elements (ARE), Nrf2 stimulates the expression of a wide arrays of antioxidant enzymes, among which glutathione peroxidase 7 (GPx7) is a unique ER‐localized peroxidase. In young cells, sufficient Nrf2 transcriptionally induces GPx7 expression to defend oxidative stress. In old cells, Nrf2 and GPx7 expression decreases and oxidative stress accumulates. Low‐dose metformin can promote the nuclear translocation of Nrf2 to upregulate the expression of GPx7 to alleviate cellular aging. ER, endoplasmic reticulum
